EC 2.7.7.81: pseudaminic acid cytidylyltransferase (BRENDA)
MetaCyc pathways: CMP-pseudaminate biosynthesis

Protein in Helicobacter pylori: studied in [Schoenhofen 2006]; B6JKQ2 [Wahid 2017]
Natural substrates and products in Helicobacter pylori: CTP + 5,7-bis(acetylamino)-3,5,7,9-tetradeoxy-L-glycero-alpha-L-manno-2-nonulopyranosonic acid -> diphosphate + CMP-5,7-bis(acetylamino)-3,5,7,9-tetradeoxy-L-glycero-alpha-L-manno-2-nonulopyranosonic acid (CMP-pseudaminic acid biosynthesis. Helicobacter pylori, heavily modifies its flagellin with pseudaminic acid, a modification that influences pathogenesis through bacterial adhesion, invasion, and immune evasion) [Schoenhofen 2006]; CTP + 5,7-diacetamido-3,5,7,9-tetradeoxy-L-glycero-alpha-L-manno-2-nonulopyranosonic acid -> diphosphate + CMP-5,7-diacetamido-3,5,7,9-tetradeoxy-L-glycero-alpha-L-manno-2-nonulopyranosonic acid [Wahid 2017]
Substrates and products in Helicobacter pylori: CTP + 5,7-bis(acetylamino)-3,5,7,9-tetradeoxy-L-glycero-alpha-L-manno-2-nonulopyranosonic acid -> diphosphate + CMP-5,7-bis(acetylamino)-3,5,7,9-tetradeoxy-L-glycero-alpha-L-manno-2-nonulopyranosonic acid (when all six CMP-pseudaminic acid biosynthetic enzymes (PseB, PseC, PseH, PseG, PseI, PseF) are combined in a reaction with UDP-N-acetylglucosamine, synthesis of VII is successful CMP-pseudaminic acid. Combining the first five enzymes (PseB, PseC, PseH, PseG, PseI) in a one-pot reaction results in 100% conversion of UDP-N-acetylglucosamine to pseudaminic acid after 20 h) [Schoenhofen 2006]
Cofactors in Helicobacter pylori: CTP [Wahid 2017]
Metals and ions in Helicobacter pylori: Mg2+ (required for optimal activity) [Schoenhofen 2006]
Subunits in Helicobacter pylori: x * 26100, calculated from amino acid sequence [Wahid 2017]
pH optimum in Helicobacter pylori: 9 (alkaline pH is required for optimal activity) [Schoenhofen 2006]
pI in Helicobacter pylori: 7 (calculated from amino acid sequence) [Wahid 2017]
Cloning in Helicobacter pylori: expression in Escherichia coli [Schoenhofen 2006]
Application in Helicobacter pylori: medicine (Helicobacter pylori, heavily modifies its flagellin with pseudaminic acid. Because this sugar is unique to bacteria, its biosynthetic pathway offers potential as a novel therapeutic target) [Schoenhofen 2006]
Names used in Helicobacter pylori: PseF [Schoenhofen 2006, Wahid 2017]; cytidine 5-monophosphate-pseudaminic acid synthase [Wahid 2017]; pseudaminic acid biosynthesis protein F [Wahid 2017]

Protein in Helicobacter pylori P12: B6JKQ2 [Wahid 2017]
Natural substrates and products in Helicobacter pylori P12: CTP + 5,7-diacetamido-3,5,7,9-tetradeoxy-L-glycero-alpha-L-manno-2-nonulopyranosonic acid -> diphosphate + CMP-5,7-diacetamido-3,5,7,9-tetradeoxy-L-glycero-alpha-L-manno-2-nonulopyranosonic acid [Wahid 2017]

References:
[Schoenhofen 2006] Schoenhofen, I.C.; McNally, D.J.; Brisson, J.; Logan, S.M. Elucidation of the CMP-pseudaminic acid pathway in Helicobacter pylori: synthesis from UDP-N-acetylglucosamine by a single enzymatic reaction (2006), Glycobiology, 16, 8C-14C.
[Wahid 2017] Wahid, S.U.H. Structural and functional characterization of the Helicobacter pylori cytidine 5-monophosphate-pseudaminic acid synthase PseF molecular insight into substrate recognition and catalysis mechanism (2017), Adv. Appl. Bioinform. Chem., 10, 79-88 .